Sulindac Predicted Metabolism Pathway new (PW176140)

Organism: Homo sapiens
Category: Metabolic

Summary
Metabolites of Sulindac are predicted with biotransformer.

Proteins
Cytochrome P450 3A4 (CYP3A4, P08684)

Compounds and other labels in the diagram
Liver; Sulindac

References
PMID 35536252